prolonged, elevation of serun CCK
Key event 1061, AOP-Wiki

Level of organisation: Tissue
Organ: serum
Component: object cholecystokinin (PR:000005110), action increased
Upstream events: Increased, cholestasis
Downstream events: Increased, Cellular proliferation / hyperplasia of acinar cells

Part of:
- PPARalpha activation leading to pancreatic acinar tumors in the rat and mouse (AOP 166, as key event)